EPB42: pathway-derived functional interactions
Reactome functional interaction network. Organism: Homo sapiens.

EPB42 is acted on by [expression control] TAL1.